SIAH3
Type: protein
Organism: Homo sapiens
Identifier: Q8IW03
Protein name: Seven in absentia homolog 3

Curated causal relations that act on it:
- Ub:E2 (complex: E2 conjugating enzyme, Ubiquitin) up-regulates the activity of SIAH3 by ubiquitination.
  Evidence (PMID 34199813; Homo sapiens): The ubiquitination process is mediated sequentially by three classes of enzymes consisting of a Ub-activating enzyme E1, a Ub-conjugating enzyme E2, and a Ub ligase E3. Ub is first activated by E1 in an adenosine 5′-triphosphate (ATP)-dependent manner t